CKB (creatine kinase, brain)
Signalling relations curated in SPIKE. Organism: Homo sapiens.

- Interacts with: NFKB1 (IP) [PMID 14743216]; NFKB2 (Y2H) [PMID 14743216, 17145710]; SERP2 (Y2H) [PMID 16189514, 17145710]; ASB9 (IP) [PMID 16189514]; CKM (IP) [PMID 16189514]; KLHL8 (IP) [PMID 16713569]; PRIM1 [PMID 14743216]